Angiogenesis and immune modulation in trypanosomatid infections
Parasites as Modulators of Angiogenesis: Implications for Vascular Biology and Pathogenesis. Tonathiu Rodríguez, et al. Pathogens. 2026 Apr;15(4). PMC13119193, F5

Angiogenesis and immune modulation in trypanosomatid infections. Trypanosoma spp. regulate vascular responses through both proangiogenic (VEGF, MMPs, and inflammatory cytokines) and antiangiogenic (e.g., calreticulin and P21) factors, influencing tissue remodeling and fibrosis. Hypoxia, HIF-1α, and nitric oxide pathways contribute to parasite survival and disease progression, highlighting the context-dependent balance between vascular damage and repair

Text mining of the figure suggests these Homo sapiens genes: MMP2, MMP9, MMP12, CXCR4
